4'-Demethyldeoxypodophyllotoxin (cpd07438) in ModelSEED biochemistry

formula C21H20O7, charge 0, mass 384.0; SMILES COc1cc([C@@H]2c3cc4c(cc3C[C@H]3COC(=O)[C@@H]32)OCO4)cc(OC)c1O; InChIKey RFDMNXDDRXVJTM-RQUSPXKASA-N

Synonyms: (-)-4'-demethyl-deoxypodophyllotoxin; (-)-4'-demethyldeoxypodophyllotoxin; (-)-4'-desmethyl-deoxypodophyllotoxin; (10R,11R,15R)-10-(4-hydroxy-3,5-dimethoxyphenyl)-4,6,13-trioxatetracyclo[7.7.0.03,7.011,15]hexadeca-1,3(7),8-trien-12-one; (5R,5aR,8aR)-5-(4-hydroxy-3,5-dimethoxyphenyl)-5,8,8a,9-tetrahydro-2H-furo[3',4':6,7]naphtho[2,3-d][1,3]dioxol-6(5aH)-one; 4'-desmethyldesoxypodophyllotoxin; A 80198

KEGG C10552; MetaCyc CPD-18756; ChEBI 1729

Formed in:
- O2 + Deoxypodophyllotoxin + 2 Reduced flavin <=> H2O + 2 H+ + Methanol + 4'-Demethyldeoxypodophyllotoxin + 2 Flavin (rxn47365, EC 1.14.13.M16)
- O2 + Deoxypodophyllotoxin + reduced [NADPH--hemoprotein reductase] <=> H2O + Formaldehyde + H+ + 4'-Demethyldeoxypodophyllotoxin + oxidized [NADPH--hemoprotein reductase] (rxn55895)
- O2 + Deoxypodophyllotoxin + Reduced flavin <=> H2O + Formaldehyde + H+ + 4'-Demethyldeoxypodophyllotoxin + Flavin (rxn60205)
Consumed in:
- O2 + 4'-Demethyldeoxypodophyllotoxin + Reduced flavin <=> H2O + H+ + Flavin + (-)-4'-demethyl-epipodophyllotoxin (rxn42819, EC 1.14.14.132)
- O2 + 4'-Demethyldeoxypodophyllotoxin + reduced [NADPH--hemoprotein reductase] <=> H2O + H+ + (-)-4'-demethyl-epipodophyllotoxin + oxidized [NADPH--hemoprotein reductase] (rxn52737)